SynGO synapse annotation of Snx4
Organism: Mus musculus
Type: Gene Ontology causal activity model
Rationale: Fig2: Endogenous SNX4 colocalizes with early and recycling endosomal markers RAB5 (Pearson's coefficient 0.58) and Rab11 (Pearson's coefficient 0.45) in mouse hippocampal neurons. The specificity of SNX4 localization to the endosome markers was assessed by including SNX4 knockdown (shSNX4-2) that showed a decrease in colocalisation with RAB5 (Pearson's coefficient 0.41) and RAB11 (Pearson's coefficient 0.31). Fig3 and S3C: Endogenous SNX4 colocalizes with presynaptic marker synaptophysin1 (Pearson's coefficient 0.71) in hippocampal mouse neurons. A drop in colocalisation (Pearson's coefficient 0.55) was seen upon SNX4 knockdown (shSNX4-2). The signal of SNX4 in synaptophysin-1 punctae was restored when the shRNAs were combined with their rescue constructs. FigS3A-B: The localization of endogenous SNX4 to the presynapse was also observed using bassoon, a marker of the presynaptic active zone. Fig4A-E: Subcellular fractions of the mouse hippocampus detected SNX4 in the synaptosome (SyS) and synaptic membrane fraction (SyM) comparable to the expression profiles of presynaptic marker Vamp2. Fig4F-G: Immuno-gold electron microscopy localised SNX4 inside the presynaptic terminals (as marked by 'T'). Quantitative analysis shows that the SNX4 immunosignal was more abundant in the presynaptic than the postsynaptic terminal. FigS4: The findings of the immunogold EM were verified by a reduction in signal when SNX4 antibody was incubated with blocking peptide (Synaptic Systems, Cat. No. 392-0P at a ratio of 1:10). The specificity of the SNX4 antibody was verified via Western blot and immunocytochemistry along with the SNX4 knockdowns. Fig1A-B: Western blot showed an expected SNX4 band of ~50kD band. Inclusion of SNX4 knockdowns showed a reduction in signal intensity which was rescued upon inclusion of their corresponding rescue constructs. Fig1B-F: Immunocytochemistry also showed that the total SNX4 signal intensity was decreased upon SNX4 knockdown and was restored when shRNAs were combined with their rescue constructs. On the other hand, the total synaptophysin-1 intensity remained unchanged upon modulation of SNX4 levels. In summary, SNX4 colocalises with early and recycling endosomes and is majorly present in the presynaptic terminal. "Extrinsic component of.." was chosen due to the presence of phosphatidylinositol 3-phosphate binding PX domain (Uniprot Q91YJ2) that is required for membrane localization.. Experimental description: The target sequences of the shRNAs were as follows: GGG AAT GAC TAC CAA ACT C (shSNX4-1), GCA GTG GAA TAG ATA CAT TAT (shSNX4-2), GCT GAT ATT GAA CGC TTC AAA (shSNX4-3), TTC TCC GAA CGT GTC ACG T (Control, scramble). Mouse SNX4 cDNA was used to induce the silent point mutations in rescue constructs. Primary neurons were cultured from mouse E18 hippocampi or cortices.
Gene products: Snx4

Annotated activities:
1. activity of Snx4 [RNAi, cell fractionation, cell-based assay, confocal microscopy, electron microscopy, immunodetection assay, qualitative western immunoblotting: PMID 33106523]
   occurs in: presynaptic endosome (part of hippocampal formation) [PMID 33106523]